Smallbone2013 - Yeast metabolic model with linlog rate law (BioModels BIOMD0000000471): Steroid biosynthesis
Organism: Saccharomyces cerevisiae S288C
9 reactions.
The model assigns no subsystems; reactions are grouped by the KEGG pathway of their KEGG reaction, so a group may be only a fragment of its pathway.

1. C-3 sterol keto reductase (4-methylzymosterol) (r_0236)
   3-dehydro-4-methylzymosterol + NADPH <-> 4alpha-methylzymosterol + NADP(+)  (cell)
   KEGG R07495

2. C-14 sterol reductase (r_0231)
   4,4-dimethyl-5alpha-cholesta-8,14,24-trien-3beta-ol + NADPH <-> 14-demethyllanosterol + NADP(+)  (cell)
   KEGG R05639

3. C-4 sterol methyl oxidase (4,4-dimethylzymosterol) (r_0241)
   14-demethyllanosterol + 3 NADPH + 3 oxygen <-> 4beta-methylzymosterol-4alpha-carboxylic acid + 3 NADP(+)  (cell)
   KEGG R07509

4. C-s24 sterol reductase (r_0244)
   ergosta-5,7,22,24(28)-tetraen-3beta-ol + NADPH <-> ergosterol + NADP(+)  (cell)
   KEGG R05641

5. cytochrome P450 lanosterol 14-alpha-demethylase (NADP) (r_0317)
   lanosterol + 3 NADPH + 3 oxygen <-> 4,4-dimethyl-5alpha-cholesta-8,14,24-trien-3beta-ol + formate + 3 NADP(+)  (cell)
   KEGG R05640

6. squalene epoxidase (NADP) (r_1011)
   NADPH + oxygen + squalene <-> (S)-2,3-epoxysqualene + NADP(+)  (cell)
   KEGG R02874

7. lanosterol synthase (r_0698)
   (S)-2,3-epoxysqualene <-> lanosterol  (cell)
   KEGG R03199

8. S-adenosyl-methionine delta-24-sterol-c-methyltransferase (r_0986)
   S-adenosyl-L-methionine + zymosterol <-> fecosterol + S-adenosyl-L-homocysteine  (cell)
   KEGG R04427

9. C-8 sterol isomerase (r_0243)
   fecosterol <-> episterol  (cell)
   KEGG R07497